Metabolic reprogramming of glycolysis and glutamine metabolism are key events in myofibroblast transition in systemic sclerosis pathogenesis
Metabolic reprogramming of glycolysis and glutamine metabolism are key events in myofibroblast transition in systemic sclerosis pathogenesis. John Henderson, et al. J Cell Mol Med. 2020 Dec;24(23):14026-14038. PMC7754020, F8

Putative pathway of metabolic alterations via TGF‐β1 TGF‐β1 binds the cognate receptor and then causes downstream signalling from the canonical pathway to activate glutaminolysis via up‐regulation of glutaminase 1 enzyme, and this leads to fibrosis possibly through increased epigenetic marks. Glycolysis is also up‐regulated leading to fibrosis via up‐regulation of glycolytic enzymes. Both pathways can be blocked with G968 (glutaminase 1 inhibitor) or 2‐DG and 3PO for glycolysis. Extracellular succinate also up‐regulates fibrosis possibly through the activation of P38 via phosphorylation of this intracellular signalling molecule. 4‐OI mediates an anti‐fibrotic effect by first being cleaved to itaconate via esterases and alkylates cysteine residue 161 (Cys 161) of KEAP1 thus repressing its ability to modify nrf‐2 to be degraded via the proteosome. Nrf‐2 is then up‐regulated and downstream targets such as HO‐1 are increased that are anti‐fibrotic. 2‐DG; 2Deoxyglucose, 4‐OI; 4‐octyl itaconate, HO‐1; Haem oxygenase‐1, nrf2; nuclear factor erythroid‐2‐related factor, TGF‐β1; transforming growth factor beta 1

Text mining of the figure suggests these Homo sapiens genes: TGFB1, SMAD2, SMAD3, KEAP1, SMAD4
